alpha-Oxo-benzeneacetic acid
KEGG compound C02137
Also called: Benzoylformate; Benzoylformic acid; Phenylglyoxylic acid; Phenylglyoxylate; 2-Oxo-2-phenylacetate

[Properties]
Formula: C8H6O3
Exact mass: 150.0317
Mol weight: 150.13

[Reactions]
alpha-Oxo-benzeneacetic acid <=> Benzaldehyde + CO2 (R01764, EC 4.1.1.7)
alpha-Oxo-benzeneacetic acid + CoA + NAD+ <=> Benzoyl-CoA + CO2 + NADH + H+ (R02450, EC 1.2.1.58)
(R)-Mandelate + NAD+ <=> alpha-Oxo-benzeneacetic acid + NADH + H+ (R03790, EC 1.1.1.379)
(S)-Mandelate + NAD+ <=> alpha-Oxo-benzeneacetic acid + NADH + H+ (R03792, EC 1.1.1.-)
(S)-Mandelate + Acceptor <=> alpha-Oxo-benzeneacetic acid + Reduced acceptor (R03793, EC 1.1.99.31)
Phenylglyoxylyl-CoA + H2O <=> alpha-Oxo-benzeneacetic acid + CoA (R07294, EC 3.1.2.25)
(S)-Mandelate + FMN <=> alpha-Oxo-benzeneacetic acid + Reduced FMN (R07664, EC 1.1.99.31)

[Pathways]
Phenylalanine metabolism (map00360)
Aminobenzoate degradation (map00627)
Metabolic pathways (map01100)
Microbial metabolism in diverse environments (map01120)

[Cross-references]
CAS: 611-73-4
PubChem: 5216
PDB-CCD: 173[PDBj]
NIKKAJI: J2.992K
